Pathway figure: Figure illustrates how kaempferol induces apoptosis in digestive system tumors
Paper: The potential of kaempferol in digestive system tumors: recent advances and mechanistic insights. Xunxing Hao, et al. Discov Oncol. 2024 Dec;15(NA). PMC11568081, F2
Automatic matches of the figure's words to Homo sapiens gene names (unchecked): LGR5, CDK1, FAS, BAD, JUN, CYP27B1, BAX, BIK, BID, TGM2, NLRP3

Caption: The figure illustrates how kaempferol induces apoptosis in digestive system tumors. Kaempferol promotes apoptosis through the regulation of Caspases, Bik, PARP, and Bcl-xL, while also inhibiting cancer cell proliferation by reducing Ki67 and LGR5 expression. Additionally, kaempferol enhances miR-326, which targets PKM2, thereby suppressing glycolysis and overcoming drug resistance. It reduces oxidative stress markers and regulates apoptosis-related genes through various mechanisms, including ROS-dependent apoptosis via the Akt/mTOR pathway and inflammasome activation through NF-κB signaling
